Dental caries
KEGG disease H01331
Also called: Dental decay
Category: Bacterial infectious disease

Dental caries occurs due to demineralization of enamel and dentine (the hard tissues of the teeth) by organic acids formed by bacteria in dental plaque through the anaerobic metabolism of sugars derived from the diet. The 2 primary bacteria involved in caries formation are mutans streptococci and lactobacilli. When sugars or other fermentable carbohydrates are ingested, the resulting fall in dental plaque pH caused by organic acids increases the solubility of calcium hydroxyapatite in the dental hard tissues and demineralization occurs as calcium is lost from the tooth surface. The pH at which demineralization occurs is often referred to as the critical pH and is approximately 5.5.

Pathogens:
Streptococcus mutans
Cryptobacterium curtum
Lactobacilli

Drugs:
Sodium fluoride
Stannous fluoride
Sodium fluoride and phosphoric acid

Classification:
Human diseases in ICD-11 classification > 13 Diseases of the digestive system > Diseases or disorders of orofacial complex > DA08  Diseases of hard tissues of teeth
Genome-based classification of infectious diseases > Bacterial infections > Infections caused by bacteria

Cross-references:
ICD-11: DA08.0
MedlinePlus: 001055
MeSH: D003731

References:
Moynihan P and Petersen PE. Diet, nutrition and the prevention of dental diseases. Public Health Nutr 7:201-26 (2004) PMID:14972061 [description, env_factor, pathogen]
Touger-Decker R and van Loveren C. Sugars and dental caries. Am J Clin Nutr 78:881S-892S (2003) PMID:14522753 [description, env_factor, pathogen]
Piwat S et al. Lactobacillus species and genotypes associated with dental caries in Thai preschool children. Mol Oral Microbiol 25:157-64 (2010) PMID:20331803 [pathogen]
